Organism: Homo sapiens

Regulation collected from pathway and interaction resources:
- PTPN6 (Tyrosine-protein phosphatase non-receptor type 6) acts on [this gene product] [DEPOD, HINT, HPRD, HPRD-phos, InnateDB, IntAct, SPIKE, Wang; PMID 10206955, 10556798, 17947393, 24216507, 10887109, 16189514]
- [this gene product] ([this gene product]) acts on [this gene product] [Cellinker, HINT; PMID 32822567, 31369984]
- LCK (Tyrosine-protein kinase Lck) activates [this gene product] [HPRD, PhosphoSite, SIGNOR, Wang, iPTMnet, phosphoELM; PMID 10206955, 10887109]
- SRC (Proto-oncogene tyrosine-protein kinase Src) activates [this gene product] [HPRD, Li2012, PhosphoPoint, PhosphoSite, Wang, iPTMnet, phosphoELM; PMID 10206955, 10887109]
- C1QA (Complement C1q subcomponent subunit A) acts on [this gene product] [ICELLNET, connectomeDB2020; PMID 28325905]
- C1QB (Complement C1q subcomponent subunit B) acts on [this gene product] [connectomeDB2020; PMID 28325905]
- FCAR (Immunoglobulin alpha Fc receptor) acts on [this gene product] [Cellinker, Wojtowicz2020; PMID 32822567]
- LGALS3BP (Galectin-3-binding protein) acts on [this gene product] [CellTalkDB; PMID 25320078]
- LILRB2 (Leukocyte immunoglobulin-like receptor subfamily B member 2) acts on [this gene product] [Cellinker, Wojtowicz2020; PMID 32822567]
- SIGLEC14 (Sialic acid-binding Ig-like lectin 14) acts on [this gene product] [Cellinker, Wojtowicz2020; PMID 32822567]
- SIGLEC15 (Sialic acid-binding Ig-like lectin 15) acts on [this gene product] [Cellinker, Wojtowicz2020; PMID 32822567]
- SIGLEC5 (Sialic acid-binding Ig-like lectin 5) acts on [this gene product] [Cellinker, Wojtowicz2020; PMID 32822567]
- SIGLEC7 (Sialic acid-binding Ig-like lectin 7) acts on [this gene product] [Cellinker, Wojtowicz2020; PMID 32822567]
- SIGLEC8 (Sialic acid-binding Ig-like lectin 8) acts on [this gene product] [Cellinker, Wojtowicz2020; PMID 32822567]
- SIGLEC9 (Sialic acid-binding Ig-like lectin 9) acts on [this gene product] [Cellinker, Wojtowicz2020; PMID 32822567]
- Signalling regulators without a cited paper, each activates [this gene product]: CEBPA [Wang]
- MYC (Myc proto-oncogene protein) represses transcription of [this gene product] [TRRUST, DoRothEA confidence D; PMID 19259613]
- SPI1 (Transcription factor PU.1) induces transcription of [this gene product] [ARACNe-GTEx, ENCODE-proximal, GEREDB, HOCOMOCO, PAZAR, RegNetwork, TRED, DoRothEA confidence A; PMID 9734649]
- Dephosphorylation at Tyr340 by PTPN6 [HPRD; PMID 10206955]
- Phosphorylation at Tyr340 by LCK [HPRD, KEA, PhosphoSite, SIGNOR, phosphoELM; PMID 10206955, 10887109]; SRC [HPRD, KEA, Li2012, PhosphoSite, phosphoELM; PMID 10206955, 10887109]
- Binding partners, no direction known: KRT31 [HuRI, IntAct; PMID 25416956, 32296183]; PTPN11 [HINT, HPRD, InnateDB, IntAct, SPIKE, Wang; PMID 10206955, 17947393, 10887109, 17008544, 16189514]; SYK [HINT, InnateDB; PMID 12763134, 17947393]

Intercellular roles and location: adhesion, cell adhesion, cell surface, extracellular, intracellular, plasma membrane, plasma membrane transmembrane, receptor, transmembrane, transmembrane predicted

Target: CD33
Identifier: P20138
Protein name: Myeloid cell surface antigen CD33